# Fur regulon

Organism: Thermotoga lettingae TMO
Source: RegPrecise 3
Regulator type: Transcription factor
Regulation mode: repressor
Size: 2 genes in 1 operons
Method: comparative genomics reconstruction; positions are relative to the first gene's start codon

Regulated operons:
- feoA-feoB. Site: ATTGAGAATGAATCTCAAT at -33 (score 6.2). Genes: feoA (Tlet_0564): ferrous iron transport protein A; feoB (Tlet_0563): ferrous iron transport protein B.

Biological process: Iron homeostasis
Effector: Iron ion, (Fe2+)
Regulator family: FUR
Regulator locus tag: Tlet_0276
Regulog: Fur - Thermotogales
